An enzyme

The enzyme described above: Transferred to 1.17.1.11
EC 1.2.1.93
Class: Oxidoreductases > Acting on the aldehyde or oxo group of donors > With NAD+ or NADP+ as acceptor

Comment:
  Transferred entry: formate dehydrogenase (NAD+, ferredoxin). Now EC 1.17.1.11, formate dehydrogenase (NAD+, ferredoxin)

History:
  EC 1.2.1.93 created 2015, deleted 2017
